Srm (MGI:MGI:102690)
GO-CAM causal activity model. Organism: Mus musculus.

Annotated activities:
- Srm acts causally upstream of or within cellular response to leukemia inhibitory factor [expression pattern: PMID 20439489]